an oxidized [peroxiredoxin disulfide reductase] (cpd48851) in ModelSEED biochemistry

formula C10H13N4O4R4S2, charge 1; SMILES *[NH2+]C1CSSCC(C(*)=O)NC(=O)C(*)NC(=O)C(*)NC1=O

MetaCyc Ox-Prx-Disulfide-Reductases

Formed in:
- a [2-Cys peroxiredoxin] with a disulfide bond + a reduced [peroxiredoxin disulfide reductase] <=> an oxidized [peroxiredoxin disulfide reductase] + a [2-Cys peroxiredoxin] with reduced L-cysteine residues (rxn58855)
Consumed in:
- NADH + H+ + an oxidized [peroxiredoxin disulfide reductase] <=> NAD + a reduced [peroxiredoxin disulfide reductase] (rxn57153)